Antitumor Effect of Fluoxetine on Chronic Stress-Promoted Lung Cancer Growth via Suppressing Kynurenine Pathway and Enhancing Cellular Immunity
Antitumor Effect of Fluoxetine on Chronic Stress-Promoted Lung Cancer Growth via Suppressing Kynurenine Pathway and Enhancing Cellular Immunity. Zhen Yang, et al. Front Pharmacol. 2021;12:685898. PMC8369900, F10

Fluoxetine enhances cellular immunity via down-regulating kynurenine pathway-associated genes IDO1, IDO2, AhR to inhibit tumor progression.
